NOT3 (SGD:S000001300)
Organism: Saccharomyces cerevisiae S288C
Type: Gene Ontology causal activity model

Annotated activities:
- NOT3 acts in nuclear-transcribed mRNA poly(A) tail shortening [direct assay: PMID 11889048]
- NOT3 acts in protein ubiquitination (input EGD2) [mutant phenotype: PMID 16926149]
- NOT3 acts in deadenylation-dependent decapping of nuclear-transcribed mRNA [mutant phenotype: PMID 26952104]
- NOT3 acts in positive regulation of transcription elongation by RNA polymerase II [direct assay: PMID 21406554]
- NOT3 has protein binding; input PAT1 [physical interaction: PMID 26952104]
Other statements:
- NOT3 (located in cytoplasm) [direct assay: PMID 11889048]
- NOT3 (part of CCR4-NOT core complex) [physical interaction: PMID 10490603]